Pyruvate fermentation to lactate in Streptococcus pyogenes serotype M28 (strain MGAS6180)

Class: Fermentation

Sub-pathway: (S)-lactate from pyruvate
Step 1 of 1: L-lactate dehydrogenase, gene ldh (M28_Spy0847), UniProt Q48TK0, EC 1.1.1.27
  (S)-lactate + NAD(+) = pyruvate + NADH + H(+) [RHEA:23444]
  Regulation: Allosterically activated by fructose 1,6-bisphosphate (FBP).
  Location: Cytoplasm
  Evidence for the pathway: by sequence model
